# Glycerolipid metabolism
Organism: Homo sapiens
Source: KEGG-PC, pathway

Members (15):
1. AGK, AGPAT1, AKR1A1, AKR1B1, ALDH3A2, GK2, GLA, GLYCTK, GPAT3, LPL, MGLL, MOGAT3, PLPP3, PNLIPRP2, TKFC